Ortholog: L,D-transpeptidase
KEGG ortholog K19236
Symbol: ldtA_B_C_E, erfK

Pathways
Cationic antimicrobial peptide (CAMP) resistance (map01503)

Functional classification
KEGG Orthology (KO) > Brite Hierarchies > Protein families: metabolism > Peptidases and inhibitors
KEGG Orthology (KO) > Brite Hierarchies > Protein families: metabolism > Peptidoglycan biosynthesis and degradation proteins
Peptidases and inhibitors > Cysteine peptidases > Family C82
Peptidoglycan biosynthesis and degradation proteins > Peptidoglycan biosynthesis and degradation > Transpeptidase

Genes in model organisms
Escherichia coli K-12 MG1655: ldtB, ldtC, ldtE, ldtA
Bacillus subtilis subsp. subtilis 168: ykuD, yqjB
Synechocystis sp. PCC 6803: slr0769

Cross-references
COG: COG1376
GO: 0071972

References
Magnet S et al. Identification of the L,D-transpeptidases for peptidoglycan cross-linking in Escherichia coli. J Bacteriol 190:4782-5 (2008) PMID:18456808
